Curated chemical-gene interactions, Comparative Toxicogenomics Database
Organism: Chlorocebus aethiops

The compound results in increased phosphorylation of protein:
- MAPK1, MAPK3, RPS6KA1 (PMID 19151764)

The compound results in increased activity of protein:
- MTOR (PMID 19151764)

Interactions in context:
- AG 1879 inhibits the reaction [the compound results in increased phosphorylation of EGFR protein] (PMID 19151764)
- AG 1879 inhibits the reaction [the compound results in increased phosphorylation of MAPK1 protein] (PMID 19151764)
- AG 1879 inhibits the reaction [the compound results in increased phosphorylation of MAPK3 protein] (PMID 19151764)

Compound: Sirolimus (MeSH D020123)
